Organism: Aspergillus fumigatus A1163
Core enzymes: TC (SHC/OSC)

Genes, in cluster order
- afumA (AFUB_071550; EDP50814.1): oxidosqualene cyclase AfumA
- afumB (AFUB_071560; EDP50815.1): cytochrome P450 monooxygenase AfumB
- afumC (AFUB_071569; EDP50816.1): glycosyltransferase AfumC
- afumD (AFUB_071570; EDP50817.1): transcription factor AfumD

References: PMID 30977375, doi:10.1021/acs.orglett.9b00984

The cluster makes fumihopaside A (FunBGCs FBGC00466).